# isomaltosyltransferase
KEGG ortholog K25763
Symbol: ctsY
EC: 2.4.1.387

[Functional classification]
* KEGG Orthology (KO) > Not Included in Pathway or Brite > Unclassified: metabolism > Enzymes with EC numbers
* Enzymes > 2. Transferases > 2.4  Glycosyltransferases > 2.4.1  Hexosyltransferases > 2.4.1.387  isomaltosyltransferase

[Cross-references]
* COG: COG1501

[References]
* Aga H et al. Cloning and sequencing of the genes encoding cyclic tetrasaccharide-synthesizing enzymes from Bacillus globisporus C11. Biosci Biotechnol Biochem 66:1057-68 (2002) PMID:12092816
